Compound: 6-Hydroxyindolelactate
KEGG compound C05657

## Properties
  Formula: C11H11NO4
  Exact mass: 221.0688
  Mol weight: 221.21

## Cross-references
  PubChem: 7968
  ChEBI: 27524 36665
  NIKKAJI: J2.756.704E
